Anticancer Action of Xiaoxianxiong Tang in Non-Small Cell Lung Cancer by Pharmacological Analysis and Experimental Validation
Anticancer Action of Xiaoxianxiong Tang in Non-Small Cell Lung Cancer by Pharmacological Analysis and Experimental Validation. Rongzhen Ding, et al. Evid Based Complement Alternat Med. 2021;2021:9930082. PMC8687818, F8

Distribution of targets of XXXT in the PI3K-Akt signaling pathway. Arrow shows activation effect; T-shaped arrow shows inhibition effect, and dotted arrow represents indirect activation effect or inhibition effect.

Text mining of the figure suggests these Homo sapiens genes: EGF, CHRM2, MYC, RELA, CASP3, CASP9, JUN, CDK2, CCNA2
